Sco-GEM: L-phenylalanine degradation I (aerobic)
Organism: Streptomyces coelicolor A3(2)
1 reaction and 1 gene.
The model file names no subsystems; reactions are grouped by the subsystem or pathway that their identifiers have in BiGG, VMH, KEGG or MetaCyc, so a group may be only a fragment of its pathway.

- 4alpha-hydroxy-tetrahydrobiopterin -> BIOPTERIN + H2O in the cytoplasm. pterin-4-alpha-carbinolamine dehydratase;pterin-4alpha-carbinolamine dehydratase (EC 4.2.1.96), encoded by G_SCO6540 [SCO6540]. Rhea 11920; KEGG R04734; MetaNetX MNXR122085, MNXR140797.